Non-canonical Wnt signaling pathway
Unraveling the Role of the Wnt Pathway in Hepatocellular Carcinoma: From Molecular Mechanisms to Therapeutic Implications. Zixin Liang, et al. J Clin Transl Hepatol. 2025 Apr 28;13(4). PMC11976435, F2

FZD, frizzled; DVL, disheveled gene; ROCK, Rho-associated coiled-coil kinase; RhoA, Ras homolog gene family member A; DAAM1/2, dishevelled-associated activator of morphogenesis 1/2; JNK, Jun N-terminal kinase C-Jun-N-terminal kinase; PLC, phospholipase C; cGMP, cyclic guanosine monophosphate; DAG, diacylglycerol; IP3, inositol trisphosphate; PKC, protein kinase C; NLK, nemo-like kinase; NFAT, nuclear factor of activated T-cells; ↑, up-regulated expression; ↓, down-regulated expression

Candidate Homo sapiens genes, from OCR of the figure and alias matching: DAAM1, DAAM2, RHOA, LRP5, LRP6, NLK
